Compound: Coelogin
KEGG compound C10251

Properties:
* Formula: C17H16O5
* Exact mass: 300.0998
* Mol weight: 300.30

Classification:
* Phytochemical compounds > Shikimate / acetate-malonate pathway derived compounds > Stilbenoids > Dihydrophenanthrenes

Cross-references:
* CAS: 82358-31-4
* PubChem: 12437
* ChEBI: 3806
* KNApSAcK: C00002875
* NIKKAJI: J193.267E
